iNRG857_1313: Histidine Metabolism
Organism: Escherichia coli O83:H1 str. NRG 857C
10 reactions and 9 genes.

reaction | equation | compartment | EC | gene rule | PMID
PRPPS: Phosphoribosylpyrophosphate synthetase | ATP + Alpha-D-Ribose 5-phosphate ⇌ AMP + H+ + 5-Phospho-alpha-D-ribose 1-diphosphate | cytosol | 2.7.6.1 | NRG857_06180 | -
ATPPRT: ATP phosphoribosyltransferase | ATP + 5-Phospho-alpha-D-ribose 1-diphosphate → Diphosphate + 1-(5-Phosphoribosyl)-ATP | cytosol | 2.4.2.17 | hisG | -
PRATPP: Phosphoribosyl-ATP pyrophosphatase | H2O + 1-(5-Phosphoribosyl)-ATP → H+ + Diphosphate + 1-(5-Phosphoribosyl)-AMP | cytosol | 3.6.1.31 | NRG857_10330 | -
PRAMPC: Phosphoribosyl-AMP cyclohydrolase | H2O + 1-(5-Phosphoribosyl)-AMP → 1-(5-Phosphoribosyl)-5-[(5-phosphoribosylamino)methylideneamino]imidazole-4-carboxamide | cytosol | 3.5.4.19 | NRG857_10330 | -
PRMICI: 1-(5-phosphoribosyl)-5-[(5-phosphoribosylamino)methylideneamino)imidazole-4-carboxamide isomerase | 1-(5-Phosphoribosyl)-5-[(5-phosphoribosylamino)methylideneamino]imidazole-4-carboxamide ⇌ 5-[(5-phospho-1-deoxyribulos-1-ylamino)methylideneamino]-1-(5-phosphoribosyl)imidazole-4-carboxamide | cytosol | 5.3.1.16 | NRG857_10320 | -
IG3PS: Imidazole-glycerol-3-phosphate synthase | L-Glutamine + 5-[(5-phospho-1-deoxyribulos-1-ylamino)methylideneamino]-1-(5-phosphoribosyl)imidazole-4-carboxamide → 5-Amino-1-(5-Phospho-D-ribosyl)imidazole-4-carboxamide + D-erythro-1-(Imidazol-4-yl)glycerol 3-phosphate + L-Glutamate + H+ | cytosol | 4.1.3.-, 2.4.2.- | hisH and NRG857_10325 | -
IGPDH: Imidazoleglycerol-phosphate dehydratase | D-erythro-1-(Imidazol-4-yl)glycerol 3-phosphate → H2O + 3-(Imidazol-4-yl)-2-oxopropyl phosphate | cytosol | 4.2.1.19 | NRG857_10310 | -
HSTPT: Histidinol-phosphate transaminase | L-Glutamate + 3-(Imidazol-4-yl)-2-oxopropyl phosphate → 2-Oxoglutarate + L-Histidinol phosphate | cytosol | 2.6.1.9 | NRG857_10305 | -
HISTP: Histidinol-phosphatase | H2O + L-Histidinol phosphate → L-Histidinol + Phosphate | cytosol | 3.1.3.15 | NRG857_10310 | -
HISTD: Histidinol dehydrogenase | H2O + L-Histidinol + 2 NAD+ → 3 H+ + L-Histidine + 2 NADH | cytosol | 1.1.1.23 | hisD | -